GLP2R (glucagon-like peptide 2 receptor)
Signalling relations curated in SPIKE. Organism: Homo sapiens.

- Member of: SECRETIN receptors (family)
- Interacts with: CALM3 [PMID 15670850]